PPP1CA-PPP1R15A protein phosphatase 1 complex
Organism: Homo sapiens
Complex Portal accession: CPX-4562
Also called: PP1alpha-GADD34 complex; GADD34-PP1 eIF2A Phosphatase
Assembly: Heterodimer

A serine/threonine-protein phosphatase complex that dephosphorylates the translation initiation factor EIF2S1 (eIF-2A, P05198), thus reversing the shut-off of protein synthesis initiated by stress-inducible kinases and facilitating recovery of cells from stress. The complex down-regulates the TGF-beta signaling pathway by promoting dephosphorylation of TGFB1 (P01137).

Gene Ontology: protein serine/threonine phosphatase activity (GO:0004722); protein phosphatase type 1 complex (GO:0000164)

Components:
1. manganese(2+) (CHEBI:29035), 2 copies
2. PPP1R15A (Protein phosphatase 1 regulatory subunit 15A, UniProt O75807), 1 copy
3. PPP1CA (Serine/threonine-protein phosphatase PP1-alpha catalytic subunit, UniProt P62136), 1 copy

EC: 3.1.3.16
Rhea reactions: RHEA:20629, RHEA:47004
Reactome: R-HSA-2162158
PDB structures: 4xpn
Evidence: physical interaction evidence used in manual assertion (ECO:0000353); intact:EBI-21940860
References: PMID 26095357, PMID 38139150